MNXR155562: 1,2-diacyl-sn-glycerol acylhydrolase (18:0/18:1(9Z))

Reaction: (9Z)-octadecenoate + 1-monoacylglycerol (18:0) = 1,2-Diacyl-sn-glycerol (1-octadecanoyl,2-(9Z)-octadecenoyl, 18:0/18:1(9Z)) + H2O
Not balanced or not checked.
Compounds:
- (9Z)-octadecenoate (MNXM1364393; chebi:30823), C18H33O2, charge -1, SMILES CCCCCCCC/C=C\CCCCCCCC(=O)[O-]
- 1-monoacylglycerol (18:0) (MNXM147679; biggM:mag180)
- 1,2-Diacyl-sn-glycerol (1-octadecanoyl,2-(9Z)-octadecenoyl, 18:0/18:1(9Z)) (MNXM145575; biggM:12dgr1801819Z)
- H2O (WATER; mnx:WATER), H2O, charge 0, SMILES [H]O[H]

The same reaction in each source database:
- BiGG DAGAH1801819Z (1,2-diacyl-sn-glycerol acylhydrolase (18:0/18:1(9Z))): H+ + 1-monoacylglycerol (18:0) + Octadecenoate (18:1(9Z)) = H2O H2O + 1,2-Diacyl-sn-glycerol (1-octadecanoyl,2-(9Z)-octadecenoyl, 18:0/18:1(9Z))
- BiGG DAGAH_STC_OLE_c (Diacylglycerol acylhydrolase (18:0/18:1(9Z))): H+ + Octadecenoate (n-C18:1) + 1-monoacylglycerol (18:0) = H2O H2O + 1,2-Diacyl-sn-glycerol (1-octadecanoyl,2-(9Z)-octadecenoyl, 18:0/18:1(9Z))
- ModelSEED rxn34871 (1,2-diacyl-sn-glycerol acylhydrolase (18:0/18:1(9Z)); R_DAGAH1801819Z): H2O + 1,2-Diacyl-sn-glycerol (1-octadecanoyl,2-(9Z)-octadecenoyl, 18:0/18:1(9Z)) = H+ + 1-monoacylglycerol (18:0) + octadecenoate (18:1(9Z))
